RHEA:45944: 12-methyltridecanoyl-CoA + 3 malonyl-CoA + 3 H(+) = 4-hydroxy-6-(13-methyl-2-oxotetradecyl)pyran-2-one + 3 CO2 + 4 CoA

Left side:
- 12-methyltridecanoyl-CoA [isomyristoyl-CoA(4−)]: CHEBI:84195; formula C35H58N7O17P3S, charge -4; SMILES CC(C)CCCCCCCCCCC(=O)SCCNC(=O)CCNC(=O)[C@H](O)C(C)(C)COP(=O)([O-])OP(=O)([O-])OC[C@H]1O[C@@H](n2cnc3c(N)ncnc32)[C@H](O)[C@@H]1OP(=O)([O-])[O-]
- 3 x malonyl-CoA [malonyl-CoA(5−)]: CHEBI:57384; formula C24H33N7O19P3S, charge -5; SMILES CC(C)(COP(=O)([O-])OP(=O)([O-])OC[C@H]1O[C@@H](n2cnc3c(N)ncnc32)[C@H](O)[C@@H]1OP(=O)([O-])[O-])[C@@H](O)C(=O)NCCC(=O)NCCSC(=O)CC(=O)[O-]
- 3 x H(+) [hydron]: CHEBI:15378; formula H, charge 1; SMILES [H+]
Right side:
- 4-hydroxy-6-(13-methyl-2-oxotetradecyl)pyran-2-one: CHEBI:85499; formula C20H32O4, charge 0; SMILES CC(C)CCCCCCCCCCC(=O)Cc1cc(O)cc(=O)o1
- 3 x CO2 [carbon dioxide]: CHEBI:16526; formula CO2, charge 0; SMILES O=C=O
- 4 x CoA [coenzyme A(4−)]: CHEBI:57287; formula C21H32N7O16P3S, charge -4; SMILES CC(C)(COP(=O)([O-])OP(=O)([O-])OC[C@H]1O[C@@H](n2cnc3c(N)ncnc32)[C@H](O)[C@@H]1OP(=O)([O-])[O-])[C@@H](O)C(=O)NCCC(=O)NCCS
Reaction SMILES (left to right): CC(C)CCCCCCCCCCC(=O)SCCNC(=O)CCNC(=O)[C@H](O)C(C)(C)COP(=O)([O-])OP(=O)([O-])OC[C@H]1O[C@@H](N2C=NC3=C2N=CN=C3N)[C@H](O)[C@@H]1OP(=O)([O-])[O-].CC(C)(COP(=O)([O-])OP(=O)([O-])OC[C@H]1O[C@@H](N2C=NC3=C2N=CN=C3N)[C@H](O)[C@@H]1OP(=O)([O-])[O-])[C@@H](O)C(=O)NCCC(=O)NCCSC(=O)CC(=O)[O-].CC(C)(COP(=O)([O-])OP(=O)([O-])OC[C@H]1O[C@@H](N2C=NC3=C2N=CN=C3N)[C@H](O)[C@@H]1OP(=O)([O-])[O-])[C@@H](O)C(=O)NCCC(=O)NCCSC(=O)CC(=O)[O-].CC(C)(COP(=O)([O-])OP(=O)([O-])OC[C@H]1O[C@@H](N2C=NC3=C2N=CN=C3N)[C@H](O)[C@@H]1OP(=O)([O-])[O-])[C@@H](O)C(=O)NCCC(=O)NCCSC(=O)CC(=O)[O-].[H+].[H+].[H+]>>CC(C)CCCCCCCCCCC(=O)CC1=CC(O)=CC(=O)O1.O=C=O.O=C=O.O=C=O.CC(C)(COP(=O)([O-])OP(=O)([O-])OC[C@H]1O[C@@H](N2C=NC3=C2N=CN=C3N)[C@H](O)[C@@H]1OP(=O)([O-])[O-])[C@@H](O)C(=O)NCCC(=O)NCCS.CC(C)(COP(=O)([O-])OP(=O)([O-])OC[C@H]1O[C@@H](N2C=NC3=C2N=CN=C3N)[C@H](O)[C@@H]1OP(=O)([O-])[O-])[C@@H](O)C(=O)NCCC(=O)NCCS.CC(C)(COP(=O)([O-])OP(=O)([O-])OC[C@H]1O[C@@H](N2C=NC3=C2N=CN=C3N)[C@H](O)[C@@H]1OP(=O)([O-])[O-])[C@@H](O)C(=O)NCCC(=O)NCCS.CC(C)(COP(=O)([O-])OP(=O)([O-])OC[C@H]1O[C@@H](N2C=NC3=C2N=CN=C3N)[C@H](O)[C@@H]1OP(=O)([O-])[O-])[C@@H](O)C(=O)NCCC(=O)NCCS
Status: approved, chemically balanced.

Enzymes curated in Swiss-Prot (1 proteins, 1 organisms):
- Mycobacterium tuberculosis (strain ATCC 25618 / H37Rv): pks18, Alpha-pyrone synthesis polyketide synthase-like Pks18 (P9WPF1; physiological direction left-to-right; experimental; PMID:15984864)

Literature: PMID:15984864
